Increase, Vitellogenin mRNA
Key event 2046, AOP-Wiki

Level of organisation: Molecular
Upstream events: Increased, Estrogen receptor (ER) activity
Downstream events: Delay, Ovarian maturation

Part of:
- Alcohol dehydrogenase leading to reproductive dysfunction (AOP 465, as key event)